Candidate Homo sapiens genes, from OCR of the figure and alias matching: IFNA1, JAK2, JAK1

Caption: 1 IFN-γ pathway leading to activation of macrophages. IFN-γ binds to IFN-γRα resulting in phosphorylation of associated JAK 1; 2 IFN-γRα interacts with IFN-γRβ; 3 IFN-γRα/IFN-γRβ interaction induces phosphorylation of IFN-γRβ-associated JAK2; 4 JAK2 phosphorylation provides a docking site for cytosolic STAT proteins which are then phosphorylated; 5 activated STAT proteins disengage the complex and dimerize; 6 active hetero or homodimers of STAT proteins enter the cell nucleus and transcribe many different genes; 7 IFN-γ-induced activation results in enhanced killing of microbes and antigen presentation
Paper: Transcriptional modulation by VIP: a rational target against inflammatory disease. Hiba Ibrahim, et al. Clin Epigenetics. 2011 Aug;2(2):213-222. PMC3365377, Fig. 3
Pathway figure: 1 IFNG pathway leading to activation of macrophages
